Possible anticarcinogenic mechanisms of anthocyanins in GI cancer prevention
Chemopreventive Effect of Dietary Anthocyanins against Gastrointestinal Cancers: A Review of Recent Advances and Perspectives. K.V. Surangi Dharmawansa, et al. Int J Mol Sci. 2020 Sep;21(18):6555. PMC7554903, F3

The possible anticarcinogenic mechanisms of anthocyanins in GI cancer prevention. Anthocyanins inhibit the pro-inflammatory COX-2 and NF-κB pathways and inhibit cell proliferation via reducing the nuclear translocation of β-catenin, upregulating cyclin-dependent kinase inhibitors, and downregulating cyclin proteins. Anthocyanins reduce the degradation of components of the extracellular matrix by suppressing the activity of MMPs and tight junction (TJ) proteins. Anthocyanins act as topoisomerase inhibitors and stimulate the DNA strand break response, leading to apoptosis. Anthocyanins induce apoptosis via the mitochondrial pathway and activation of caspase-9. Anthocyanins modulate gut microbial dysbiosis, hence reducing the production of ROS in macrophages and suppressing chronic inflammation. P21, P27, P53, cyclin-dependent kinase inhibitors; COX-2, cyclooxygenase-2; NF-κB, nuclear factor κ-light-chain-enhancer of activated B cells; MMP-2 and 9, matrix metalloproteinases 2 and 9; ROS, reactive oxygen species. Blue upwards arrow, promote; orange downwards arrow, inhibit.

Candidate Mus musculus genes, from OCR of the figure and alias matching: 106821731, Ctnnb1, C3
